Organism: Streptococcus uberis (strain ATCC BAA-854 / 0140J)

Sub-pathway: GMP from XMP (L-Gln route)
Step 1 of 1: GMP synthase [glutamine-hydrolyzing], gene guaA (SUB0891), UniProt B9DUB2, EC 6.3.5.2
  XMP + L-glutamine + ATP + H2O = GMP + L-glutamate + AMP + diphosphate + 2 H(+) [RHEA:11680]
  Function: Catalyzes the synthesis of GMP from XMP.
  Evidence for the pathway: by sequence model

Pathway: GMP biosynthesis (purine metabolism) in Streptococcus uberis (strain ATCC BAA-854 / 0140J).
